sqv-3, Protein SQV-3 (Caenorhabditis elegans)

Lipid-related gene in the LIPID MAPS Proteome Database (LMP008191). Gene ID 176382. UniProt P34548.

Synonyms: CELE_R10E11.4
Alternate names: Protein SQV-3
EC Number: 2.4.1.-
Similarity: Belongs to the glycosyltransferase 7 family. {ECO:0000305}.
Subcellular Location: Membrane {ECO:0000305}; Single-pass type II membrane protein {ECO:0000305}.
KEGG pathways: Glycosaminoglycan biosynthesis - chondroitin sulfate / dermatan sulfate; Glycosaminoglycan biosynthesis - heparan sulfate / heparin
Reactome pathways: A tetrasaccharide linker sequence is required for GAG synthesis
GO function: galactosyltransferase activity (IDA)
GO process: carbohydrate metabolic process (IEA); chondroitin sulfate biosynthetic process (IMP); embryo development ending in birth or egg hatching (IMP); heparan sulfate proteoglycan biosynthetic process (IMP); morphogenesis of an epithelium (IMP); oviposition (IMP); regulation of cell morphogenesis (IMP); reproduction (IMP); vulval development (IMP)
GO component: integral component of membrane (IEA); membrane (IDA)
Domains: Beta-1,4-galactosyltransferase; Galactosyltransferase, C-terminal; Galactosyltransferase, N-terminal; Nucleotide-diphospho-sugar transferases